Kcnq2 mouse PMID:24687876
Organism: Mus musculus
Type: Gene Ontology causal activity model
Gene products: Kcnq2

Activities:
1. activity of Kcnq2 [mutant phenotype: PMID 24687876]
   occurs in: sensory neuron [PMID 24687876]
   is causally upstream of or within action potential [mutant phenotype: PMID 24687876]
2. activity of Kcnq2 [mutant phenotype: PMID 24687876]
   is causally upstream of or within response to mechanical stimulus [mutant phenotype: PMID 24687876]
3. activity of Kcnq2 [mutant phenotype: PMID 24687876]
   is causally upstream of or within response to temperature stimulus [mutant phenotype: PMID 24687876]